Chorismate biosynthesis in Geobacter sp. (strain M21)

Class: Metabolic intermediate biosynthesis

Sub-pathway: chorismate from D-erythrose 4-phosphate and phosphoenolpyruvate
Step 2 of 7: 3-dehydroquinate synthase, gene aroB (GM21_2660), UniProt C6E0S2, EC 4.2.3.4
  7-phospho-2-dehydro-3-deoxy-D-arabino-heptonate = 3-dehydroquinate + phosphate [RHEA:21968]
  Cofactors: Co(2+), Zn(2+), NAD(+)
  Location: Cytoplasm
  Function: Catalyzes the conversion of 3-deoxy-D-arabino-heptulosonate 7-phosphate (DAHP) to dehydroquinate (DHQ).
  Evidence for the pathway: by sequence model
Step 4 of 7: Shikimate dehydrogenase (NADP(+)), gene aroE (GM21_1630), UniProt C6E5S6, EC 1.1.1.25
  shikimate + NADP(+) = 3-dehydroshikimate + NADPH + H(+) [RHEA:17737]
  Evidence for the pathway: by sequence model
Step 6 of 7: 3-phosphoshikimate 1-carboxyvinyltransferase, gene aroA (GM21_0992), UniProt C6E2B1, EC 2.5.1.19
  3-phosphoshikimate + phosphoenolpyruvate => 5-O-(1-carboxyvinyl)-3-phosphoshikimate + phosphate [RHEA:21256]
  Location: Cytoplasm
  Evidence for the pathway: by sequence model
